Reaction: H+ + NADPH + 2-Methylbutanal <-> NADP+ + 2-Methylbutanol (SABIO-RK)

Cryptococcus flavus: aldehyde reductase (EC 1.1.1.21).
  - H+ + 2-Methylbutanal + NADPH => NADP+ + 2-Methylbutanol; rate law Michaelis-Menten; recombinant; pH 7, 25 °C; kcat 12.8 s^-1, Km(2-Methylbutanal) 0.0027 M, concentration(NADPH) 0.00022 M, kcat/Km(2-Methylbutanal) 4800 M^-1 s^-1
Saccharomyces cerevisiae: alcohol dehydrogenase (NADP+) (EC 1.1.1.2). Source: Purification and characterization of a novel NADP-dependent branched-chain alcohol dehydrogenase from Saccharomyces cerevisiae (PMID 9327572).
  - H+ + 2-Methylbutanal + NADPH => 2-Methylbutanol + NADP+; rate law Substrate inhibition; pH 6.7, 30 °C; Km(2-Methylbutanal) 0.00185 M, kcat/Km(2-Methylbutanal) 6.1e+04 M^-1 s^-1, concentration(NADPH) 0.00015 M, kcat 113 s^-1, Ki(2-Methylbutanal) 0.00274 M